Ligand: SPTAN1
Organism: Homo sapiens
Protein name: Spectrin alpha chain, non-erythrocytic 1

Receptors in cell-cell communication lists:
1. PTPRA (Receptor-type tyrosine-protein phosphatase alpha): listed by CellTalkDB, LIANA consensus, LRdb, OmniPath ligrecextra; PMID 32196115